Simplified carotenoid biosynthetic pathway derived from isoprenoid precursors
Timing and Biosynthetic Potential for Carotenoid Accumulation in Genetically Diverse Germplasm of Maize. Ratnakar Vallabhaneni, et al. Plant Physiol. 2009 Jun;150(2):562-572. PMC2689957, F1

Simplified carotenoid biosynthetic pathway derived from isoprenoid precursors. Enzymatic reactions are represented by arrows. Genes encoding all enzymes shown, except Z-ISO, were tested for correlation with total accumulated carotenoids. Transcripts for enzymes in black letters had no effect; white letters on blue circles and white letters on red circles showed positive correlation and negative correlation, respectively. G3P, d-Glyceraldehyde-3-phosphate; ME-cPP, 2C-methyl-d-erythritol 2,4-cyclodiphosphate; MEP, 2C-methyl-d-erythritol-4-phosphate.

Candidate Homo sapiens genes, from OCR of the figure and alias matching: GATA3, SLC26A4, CISH
